Actin-related protein 2/3 complex, ARPC1A-ACTR3B-ARPC5 variant
Organism: Homo sapiens
Complex Portal accession: CPX-2490
Assembly: Heteroheptamer

Assembles branched actin networks capable of generating protrusive force and resisting mechanical deformation by stimulating new filament growth from the side of existing actin filaments associated with regions of the plasma membrane. Purified Arp2/3 complex is inactive but stimulates rapid actin polymerization in the presence of activator proteins, the most potent type being the VCA (Verprolin, cofilin, acidic) domain-containing Wiskott-Aldrich syndrome protein (WASP) family members. The Arp2/3 complex appears to bind VCA and an existing actin filament in a cooperative manner. Upon activation, ACTR2 and ACTR3B move into the side-by-side arrangement of consecutive actin subunits along the short pitch helical axis of an actin filament, mimicking a filamentous actin dimer and creating a template for new filament assembly. The process appears to be ATP-dependent.

Properties: The ARPC1A/B and ARPC5/5L isoforms differentially affect the actin nucleating properties of the Arp2/3 complex and the stability of the branched filament networks generated by it. Complexes containing ARPC1B and ARPC5L are significantly better at promoting actin assembly than those with ARPC1A and ARPC5 and the resulting networks are disassembled more slowly. This may be due looser, less structured N-terminal region of ARPC5L which may effect ATP binding.

Gene Ontology: Arp2/3 complex-mediated actin nucleation (GO:0034314); actin binding (GO:0003779); ATP binding (GO:0005524); Arp2/3 protein complex (GO:0005885); actin cytoskeleton (GO:0015629)

Components:
1. ARPC2 (Actin-related protein 2/3 complex subunit 2, UniProt O15144), 1 copy
2. ARPC3 (Actin-related protein 2/3 complex subunit 3, UniProt O15145), 1 copy
3. ARPC5 (Actin-related protein 2/3 complex subunit 5, UniProt O15511), 1 copy
4. ARPC4 (Actin-related protein 2/3 complex subunit 4, UniProt P59998), 1 copy
5. ACTR2 (Actin-related protein 2, UniProt P61160), 1 copy
6. ARPC1A (Actin-related protein 2/3 complex subunit 1A, UniProt Q92747), 1 copy
7. ACTR3B (Actin-related protein 3B, UniProt Q9P1U1), 1 copy

Reactome: R-HSA-8868713
Evidence: biological system reconstruction evidence based on paralogy evidence used in manual assertion (ECO:0005546)
References: PMID 26655834, PMID 32661131